Participants:
- (S)-2-amino-6-oxohexanoate [L-allysine zwitterion]: CHEBI:58321; formula C6H11NO3, charge 0; SMILES [NH3+][C@@H](CCCC=O)C(=O)[O-]
- L-1-piperideine-6-carboxylate [(S)-1-piperideine-6-carboxylate]: CHEBI:58769; formula C6H8NO2, charge -1; SMILES O=C([O-])[C@@H]1CCCC=N1
- H2O [water]: CHEBI:15377; formula H2O, charge 0; SMILES O
- H(+) [hydron]: CHEBI:15378; formula H, charge 1; SMILES [H+]
Reaction SMILES (left to right): [H]C(=O)CCC[C@H]([NH3+])C(=O)[O-]>>[H][C@@]1(C(=O)[O-])CCCC=N1.[H]O[H].[H+]
Status: approved, chemically balanced.

Literature: PMID:20056607, PMID:41843673

These participants make up RHEA:25121: (S)-2-amino-6-oxohexanoate = L-1-piperideine-6-carboxylate + H2O + H(+)
Cross-references: Reactome R-HSA-6783883.4; KEGG R02317; MetaCyc RXN-8173
Comment: This reaction can occur spontaneously. L-lysine can act as an amine donor from the alpha or epsilon position for synthesis of non-canonical amino acids; for epsilon, the resulting keto-acid byproduct L-allysine undergoes nonenzymatic cyclization, providing thermodynamic driving force for the synthetic reaction. From Rocks et al., 2026 (PMID:41843673). RHEA:25121 part of RHEA:12408 RHEA:25121 part of RHEA:12304 RHEA:25121 part of RHEA:12308 RHEA:25121 part of RHEA:64792
